Translation elongation and termination
Organism: Homo sapiens
SIGNOR pathway: SIGNOR-TEAT

Causal relations, from stimulus to outcome:
1. GTP (small molecule) is a component of EEF1A:GTP:aa-tRNA (complex).
  Evidence (PMID 8722040; Homo sapiens): The mechanism of elongation factor Tu (EF-Tu) catalyzed aminoacyl-tRNA (aa-tRNA) binding to the A site of the ribosome was studied. Two types of complexes of EF-Tu with GTP and aa-tRNA, EF-Tu.GTP-aa-tRNA (ternary) and (EF-Tu.GTP)2.aa-tRNA (quinternary), can be formed in vitro depending on the conditions.
2. alpha-aminoacyl-tRNA (small molecule) is a component of EEF1A:GTP:aa-tRNA (complex).
  Evidence (PMID 8722040; Homo sapiens): The mechanism of elongation factor Tu (EF-Tu) catalyzed aminoacyl-tRNA (aa-tRNA) binding to the A site of the ribosome was studied. Two types of complexes of EF-Tu with GTP and aa-tRNA, EF-Tu.GTP-aa-tRNA (ternary) and (EF-Tu.GTP)2.aa-tRNA (quinternary), can be formed in vitro depending on the conditions.
3. messenger RNA (small molecule) is a component of 80S_cytosolic_ribosome (complex).
  Evidence (PMID 35489072; Homo sapiens): In eukaryotes, mRNA is recruited to the 43S pre-initiation complex (43S PIC), which consists of the 40S ribosomal subunit, translation initiation factors eIF1, eIF1A, eIF3, eIF5, and a ternary complex (TC) composed of eIF2, GTP and Met-tRNAiMet. 43S PIC binds to the 5′ end of the mRNA and scans along the 5′ untranslated region (5′UTR) in the 3′ direction to find the start codon (AUG) within the context of an optimal Kozak sequence. Start codon recognition stabilizes the 48S initiation complex (48S IC), initiates dissociation of eIF1, eIF1A, eIF2 and eIF5, and promotes recruitment of the 60S ribosomal subunit to form 80S IC ready to enter the elongation cycle of protein synthesis.
4. 60S cytosolic large ribosomal subunit (complex: RPLP1, RPLP2, RPLP0, RPL35A, RPL7, RPL17, RPL13, RPL10, RPL12, RPL9, RPL22, RPL4, RPL3, RPL13A, RPL35, RPL27A, RPL5, RPL21, RPL28, RPL29, RPL34, RPL14, RPL26, RPL15, RPL27, RPL37A, RPL37, RPL7A, RPL23A, RPL23, RPL30, RPL39, RPL31, RPL10A, RPL32, RPL11, RPL8, RPL41, UBA52, RPL38, RPL24, RPL36A, RPL19, RPL18A, RPL6, RPL18, RPL22L1, RPL3L, RPL36AL, RPL39L, RPL10L, RPL26L1, RPL36) is a component of 80S_cytosolic_ribosome (complex).
  Evidence (PMID 35489072; Homo sapiens): In eukaryotes, mRNA is recruited to the 43S pre-initiation complex (43S PIC), which consists of the 40S ribosomal subunit, translation initiation factors eIF1, eIF1A, eIF3, eIF5, and a ternary complex (TC) composed of eIF2, GTP and Met-tRNAiMet. 43S PIC binds to the 5′ end of the mRNA and scans along the 5′ untranslated region (5′UTR) in the 3′ direction to find the start codon (AUG) within the context of an optimal Kozak sequence. Start codon recognition stabilizes the 48S initiation complex (48S IC), initiates dissociation of eIF1, eIF1A, eIF2 and eIF5, and promotes recruitment of the 60S ribosomal subunit to form 80S IC ready to enter the elongation cycle of protein synthesis.
5. EEF1A1 (Elongation factor 1-alpha 1) is a component of EEF1A:GTP:aa-tRNA (complex).
  Evidence (PMID 8722040; Homo sapiens): The mechanism of elongation factor Tu (EF-Tu) catalyzed aminoacyl-tRNA (aa-tRNA) binding to the A site of the ribosome was studied. Two types of complexes of EF-Tu with GTP and aa-tRNA, EF-Tu.GTP-aa-tRNA (ternary) and (EF-Tu.GTP)2.aa-tRNA (quinternary), can be formed in vitro depending on the conditions.
6. 40S cytosolic small ribosomal subunit (complex: RPS17, RPSA, RPS2, RPS4Y1, RPS3, RPS12, RPS19, RPS27, RPS9, RPS5, RPS10, RPS20, RPS3A, RPS7, RPS8, RPS15A, RPS16, RPS14, RPS23, RPS18, RPS29, RPS13, RPS11, RPS4X, RPS6, RPS15, RPS24, RPS25, RPS26, RPS28, FAU, RPS27A, RPS21, RPS27L, RPS4Y2) is a component of 80S_cytosolic_ribosome (complex).
  Evidence (PMID 35489072; Homo sapiens): In eukaryotes, mRNA is recruited to the 43S pre-initiation complex (43S PIC), which consists of the 40S ribosomal subunit, translation initiation factors eIF1, eIF1A, eIF3, eIF5, and a ternary complex (TC) composed of eIF2, GTP and Met-tRNAiMet. 43S PIC binds to the 5′ end of the mRNA and scans along the 5′ untranslated region (5′UTR) in the 3′ direction to find the start codon (AUG) within the context of an optimal Kozak sequence. Start codon recognition stabilizes the 48S initiation complex (48S IC), initiates dissociation of eIF1, eIF1A, eIF2 and eIF5, and promotes recruitment of the 60S ribosomal subunit to form 80S IC ready to enter the elongation cycle of protein synthesis.
7. NARS1 (Asparagine--tRNA ligase, cytoplasmic) up-regulates the quantity of Asn-tRNA(Asn) (small molecule) by chemical modification.
  Evidence (PMID 32788587; Homo sapiens): Asparaginyl-tRNA synthetase1 (NARS1) is a member of the ubiquitously expressed cytoplasmic Class IIa family of tRNA synthetases required for protein translation. Asparaginyl-tRNA synthetase1 (NARS1) belongs to the class IIa family, based upon a 7 beta-strand protein structure. There are two NARS genes: NARS1 functions in the cytoplasm while NARS2 functions in mitochondria, solely responsible for asparagine tRNA charging in these locations.
8. HARS1 (Histidine--tRNA ligase, cytoplasmic) up-regulates the quantity of His-tRNA(His) (small molecule) by chemical modification.
  Evidence (PMID 10430027; Homo sapiens): Histidyl-tRNA synthetase (HisRS) is responsible for the synthesis of histidyl-transfer RNA, which is essential for the incorporation of histidine into proteins. This amino acid has uniquely moderate basic properties and is an important group in many catalytic functions of enzymes.
9. EEF2 (Elongation factor 2) up-regulates the activity of 80S_cytosolic_ribosome (complex) by binding.
  Evidence (PMID 14709557; Homo sapiens): In mammalian cells, peptide chain elongation requires two main elongation factors, eEF1A and eEF2. The latter mediates the translocation step of elongation in which the ribosome moves by the equivalent of one codon relative to the mRNA, and the peptidyl-tRNA shifts from the A- into the P-site on the ribosomend eEF2.
10. WARS1 (Tryptophan--tRNA ligase, cytoplasmic) up-regulates the quantity of Trp-tRNA(Trp) (small molecule) by chemical modification.
  Evidence (PMID 14660560; Homo sapiens): Aminoacyl-tRNA synthetases (aaRSs)1 are a family of ancient enzymes that catalyze amino acid activation by ATP and the subsequent aminoacylation to its cognate tRNA. Alternative splicing produces two forms of hTrpRS in human cells: full-length hTrpRS (residues 1-471) and mini-hTrpRS (residues 48-471)
11. TARS1 (Threonine--tRNA ligase 1, cytoplasmic) up-regulates the quantity of Thr-tRNA(Thr) (small molecule) by chemical modification.
  Evidence (PMID 25824639; Homo sapiens): Here we show, using X-ray crystal structures and functional analyses, that a single molecule of borrelidin simultaneously occupies four distinct subsites within the catalytic domain of bacterial and human ThrRSs. These include the three substrate-binding sites for amino acid, ATP and tRNA associated with aminoacylation, and a fourth 'orthogonal' subsite created as a consequence of binding.
12. VARS1 (Valine--tRNA ligase) up-regulates the quantity of Val-tRNA(Val) (small molecule) by chemical modification.
  Evidence (PMID 30755602; Homo sapiens): Aminoacyl-tRNA synthetases (ARSs) function to transfer amino acids to cognate tRNA molecules, which are required for protein translation. VARS encodes the only known valine cytoplasmic-localized aminoacyl-tRNA synthetase.
13. GARS1 (Glycine--tRNA ligase) up-regulates the quantity of Gly-tRNA(Gly) (small molecule) by chemical modification.
  Evidence (PMID 24898252; Homo sapiens): Aminoacyl-tRNA synthetases are an ancient enzyme family that specifically charges tRNA molecules with cognate amino acids for protein synthesis. Glycyl- tRNA synthetase (GlyRS) is one of the most intriguing aminoacyl-tRNA synthetases due to its divergent quaternary structure and abnormal charging properties. . In this study we report crystal structures of wild type and mutant hGlyRS in complex with tRNA and with small substrates and describe the molecular details of enzymatic recognition of the key tRNA identity elements in the acceptor stem and the anticodon loop.
14. AARS1 (Alanine--tRNA ligase, cytoplasmic) up-regulates the quantity of Ala-tRNA(Ala) (small molecule) by chemical modification.
  Evidence (PMID 32314272; Homo sapiens): Alanyl-tRNA synthetase 1 (AARS1) gene encodes a ubiquitously expressed class II enzyme that catalyzes the attachment of alanine to the cognate tRNA. AARS1 mutations are frequently responsible for autosomal dominant Charcot-Marie-Tooth disease type 2N (CMT2N).
15. CARS1 (Cysteine--tRNA ligase, cytoplasmic) up-regulates the quantity of Cys-tRNA(Cys) (small molecule) by chemical modification.
  Evidence (PMID 11347887; Homo sapiens): Cysteinyl-tRNA synthetase catalyzes the addition of cysteine to its cognate tRNA. Here we report the isolation of a fulllength cDNA that encodes a protein of 748 amino acids. The predicted protein sequence shows considerable similarity to other eukaryotic cysteinyltRNA synthetases in the carboxylterminus. Expression of the fulllength and alternative forms of the enzyme in E. coli generated functional proteins that were active in aminoacylation of human cytoplasmic tRNA with cysteine.
16. SARS1 (Serine--tRNA ligase, cytoplasmic) up-regulates the quantity of Ser-tRNA(Ser) (small molecule) by chemical modification.
  Evidence (PMID 24095058; Homo sapiens): As a member of the aminoacyl-tRNA synthetase family, seryl-tRNA synthetase (SerRS) catalyzes the aminoacylation reaction that charges serine onto its cognate tRNA for protein synthesis
17. YARS1 (Tyrosine--tRNA ligase, cytoplasmic) up-regulates the quantity of Tyr-tRNA(Tyr) (small molecule) by chemical modification.
  Evidence (PMID 16429158; Homo sapiens): YARS (also known as TyrRS) catalyzes the aminoacylation of tRNATyr with tyrosine by a two-step mechanism. Tyrosine is first activated by ATP to form tyrosyl-adenylate and is then transferred to tRNATyr
18. ABCE1 (ATP-binding cassette sub-family E member 1) destabilizes 80S_cytosolic_ribosome (complex) by binding.
  Evidence (PMID 28368393; Homo sapiens): The essential ATP-binding cassette protein ABCE1 splits 80S ribosomes into 60S and 40S subunits after canonical termination or quality-control-based mRNA surveillance processes. Compared to the pre-splitting state, we observe repositioning of ABCE1's iron-sulfur cluster domain, which rotates 150° into a binding pocket on the 40S subunit. This repositioning explains a newly observed anti-association activity of ABCE1. Notably, the movement implies a collision with A-site factors, thus explaining the splitting mechanism.
19. EIF3_complex (complex: EIF3F, EIF3D, EIF3H, EIF3G, EIF3J, EIF3B, EIF3E, EIF3I, EIF3A, EIF3M, EIF3C, EIF3K, EIF3L) up-regulates the activity of 40S cytosolic small ribosomal subunit (complex) by binding.
  Evidence (PMID 16920360; Homo sapiens): EIF3 binds 40S and inhibits the association of 60S. Structural analysis suggests that eIF3 performs this scaffolding function by binding to the 40S subunit on its solvent-exposed surface rather than on its interface with the 60S subunit, where the decoding sites exist. This location of eIF3 seems ideally suited for its other proposed regulatory functions, including reinitiating translation on polycistronic mRNAs and acting as a receptor for protein kinases that control protein synthesis.
20. EEF1B complex (complex: EEF1B2, EEF1G, EEF1D) up-regulates the activity of EEF1A1 as a guanine nucleotide exchange factor.
  Evidence (PMID 23699257; Homo sapiens): During protein synthesis, eEF1A binds to and delivers aminoacylated tRNAs (aa-tRNAs) to the elongating ribosome (Fig. 1). GTP bound to eEF1A is hydrolyzed upon codon-anticodon match between an aa-tRNA in the A site of the ribosome and mRNA bound to the ribosome. An inactive eEF1A-GDP moiety leaves the ribosome and must be recycled to eEF1A-GTP before binding another aa-tRNA. This GTP exchange process is the function of the nucleotide exchange factor eEF1B complex, which exchanges GDP for GTP to regenerate active eEF1A.
21. Multiaminoacyl-tRNA synthetase (complex: EEF1E1, EPRS1, DARS1, IARS1, QARS1, RARS1, MARS1, AIMP1, AIMP2, KARS1, LARS1) up-regulates the quantity of Arg-tRNA(Arg) (small molecule) by chemical modification.
  Evidence (PMID 28271488; Homo sapiens): Aminoacyl-tRNA synthetases (AARSs) are essential enzymes that specifically aminoacylate one tRNA molecule by the cognate amino acid. In mammals, nine synthetases, those specific for amino acids Arg, Asp, Gln, Glu, Ile, Leu, Lys, Met and Pro, associate into a multi-aminoacyl-tRNA synthetase complex, an association which is believed to play a key role in the cellular organization of translation, but also in the regulation of the translational and nontranslational functions of these enzymes.
22. Multiaminoacyl-tRNA synthetase (complex) up-regulates the quantity of Ile-tRNA(Ile) (small molecule) by chemical modification.
  Evidence (PMID 28271488; Homo sapiens): Aminoacyl-tRNA synthetases (AARSs) are essential enzymes that specifically aminoacylate one tRNA molecule by the cognate amino acid. In mammals, nine synthetases, those specific for amino acids Arg, Asp, Gln, Glu, Ile, Leu, Lys, Met and Pro, associate into a multi-aminoacyl-tRNA synthetase complex, an association which is believed to play a key role in the cellular organization of translation, but also in the regulation of the translational and nontranslational functions of these enzymes.
23. Multiaminoacyl-tRNA synthetase (complex) up-regulates the quantity of Glu-tRNA(Glu) (small molecule) by chemical modification.
  Evidence (PMID 28271488; Homo sapiens): Aminoacyl-tRNA synthetases (AARSs) are essential enzymes that specifically aminoacylate one tRNA molecule by the cognate amino acid. In mammals, nine synthetases, those specific for amino acids Arg, Asp, Gln, Glu, Ile, Leu, Lys, Met and Pro, associate into a multi-aminoacyl-tRNA synthetase complex, an association which is believed to play a key role in the cellular organization of translation, but also in the regulation of the translational and nontranslational functions of these enzymes.
24. Multiaminoacyl-tRNA synthetase (complex) up-regulates the quantity of Asp-tRNA(Asp) (small molecule) by chemical modification.
  Evidence (PMID 28271488; Homo sapiens): Aminoacyl-tRNA synthetases (AARSs) are essential enzymes that specifically aminoacylate one tRNA molecule by the cognate amino acid. In mammals, nine synthetases, those specific for amino acids Arg, Asp, Gln, Glu, Ile, Leu, Lys, Met and Pro, associate into a multi-aminoacyl-tRNA synthetase complex, an association which is believed to play a key role in the cellular organization of translation, but also in the regulation of the translational and nontranslational functions of these enzymes.
25. Multiaminoacyl-tRNA synthetase (complex) up-regulates the quantity of Pro-tRNA(Pro) (small molecule) by chemical modification.
  Evidence (PMID 28271488; Homo sapiens): Aminoacyl-tRNA synthetases (AARSs) are essential enzymes that specifically aminoacylate one tRNA molecule by the cognate amino acid. In mammals, nine synthetases, those specific for amino acids Arg, Asp, Gln, Glu, Ile, Leu, Lys, Met and Pro, associate into a multi-aminoacyl-tRNA synthetase complex, an association which is believed to play a key role in the cellular organization of translation, but also in the regulation of the translational and nontranslational functions of these enzymes.
26. Multiaminoacyl-tRNA synthetase (complex) up-regulates the quantity of Lys-tRNA(Lys) (small molecule) by chemical modification.
  Evidence (PMID 28271488; Homo sapiens): Aminoacyl-tRNA synthetases (AARSs) are essential enzymes that specifically aminoacylate one tRNA molecule by the cognate amino acid. In mammals, nine synthetases, those specific for amino acids Arg, Asp, Gln, Glu, Ile, Leu, Lys, Met and Pro, associate into a multi-aminoacyl-tRNA synthetase complex, an association which is believed to play a key role in the cellular organization of translation, but also in the regulation of the translational and nontranslational functions of these enzymes.
27. Multiaminoacyl-tRNA synthetase (complex) up-regulates the quantity of Leu-tRNA(Leu) (small molecule) by chemical modification.
  Evidence (PMID 28271488; Homo sapiens): Aminoacyl-tRNA synthetases (AARSs) are essential enzymes that specifically aminoacylate one tRNA molecule by the cognate amino acid. In mammals, nine synthetases, those specific for amino acids Arg, Asp, Gln, Glu, Ile, Leu, Lys, Met and Pro, associate into a multi-aminoacyl-tRNA synthetase complex, an association which is believed to play a key role in the cellular organization of translation, but also in the regulation of the translational and nontranslational functions of these enzymes.
28. Multiaminoacyl-tRNA synthetase (complex) up-regulates the quantity of Gln-tRNA(Gln) (small molecule) by chemical modification.
  Evidence (PMID 28271488; Homo sapiens): Aminoacyl-tRNA synthetases (AARSs) are essential enzymes that specifically aminoacylate one tRNA molecule by the cognate amino acid. In mammals, nine synthetases, those specific for amino acids Arg, Asp, Gln, Glu, Ile, Leu, Lys, Met and Pro, associate into a multi-aminoacyl-tRNA synthetase complex, an association which is believed to play a key role in the cellular organization of translation, but also in the regulation of the translational and nontranslational functions of these enzymes.
29. Multiaminoacyl-tRNA synthetase (complex) up-regulates the quantity of Met-tRNA(Met) (chemical) by chemical modification.
  Evidence (PMID 28271488; Homo sapiens): Aminoacyl-tRNA synthetases (AARSs) are essential enzymes that specifically aminoacylate one tRNA molecule by the cognate amino acid. In mammals, nine synthetases, those specific for amino acids Arg, Asp, Gln, Glu, Ile, Leu, Lys, Met and Pro, associate into a multi-aminoacyl-tRNA synthetase complex, an association which is believed to play a key role in the cellular organization of translation, but also in the regulation of the translational and nontranslational functions of these enzymes.
30. Phenylalanyl-tRNA synthetase (complex: FARSB, FARSA) up-regulates the quantity of Phe-tRNA(Phe) (small molecule) by chemical modification.
  Evidence (PMID 20223217; Homo sapiens): Here we report crystal structure of hcPheRS complexed with phenylalanine at 3.3 Å resolution. An essential feature of hcPheRS is a novel fold formed by the N-terminal part of the α subunit, whose functional role in tRNAPhe binding and complex formation was studied by truncation mutagenesis. Phenylalanine activation and formation of Phe-tRNAPhe catalyzed by modified hcPheRS have been compared with those of the wild-type enzyme. HcPheRS is a heterotetramer built of two αβ heterodimers.
31. EEF1A1 up-regulates Pro-tRNA(Pro) (small molecule) by relocalization.
  Evidence (PMID 23699257; Homo sapiens): During protein synthesis, eEF1A binds to and delivers aminoacylated tRNAs (aa-tRNAs) to the elongating ribosome (Fig. 1). GTP bound to eEF1A is hydrolyzed upon codon-anticodon match between an aa-tRNA in the A site of the ribosome and mRNA bound to the ribosome.
32. EEF1A1 up-regulates Trp-tRNA(Trp) (small molecule) by relocalization.
  Evidence (PMID 23699257; Homo sapiens): During protein synthesis, eEF1A binds to and delivers aminoacylated tRNAs (aa-tRNAs) to the elongating ribosome (Fig. 1). GTP bound to eEF1A is hydrolyzed upon codon-anticodon match between an aa-tRNA in the A site of the ribosome and mRNA bound to the ribosome.
33. EEF1A1 up-regulates Leu-tRNA(Leu) (small molecule) by relocalization.
  Evidence (PMID 23699257; Homo sapiens): During protein synthesis, eEF1A binds to and delivers aminoacylated tRNAs (aa-tRNAs) to the elongating ribosome (Fig. 1). GTP bound to eEF1A is hydrolyzed upon codon-anticodon match between an aa-tRNA in the A site of the ribosome and mRNA bound to the ribosome.
34. EEF1A1 up-regulates Tyr-tRNA(Tyr) (small molecule) by relocalization.
  Evidence (PMID 23699257; Homo sapiens): During protein synthesis, eEF1A binds to and delivers aminoacylated tRNAs (aa-tRNAs) to the elongating ribosome (Fig. 1). GTP bound to eEF1A is hydrolyzed upon codon-anticodon match between an aa-tRNA in the A site of the ribosome and mRNA bound to the ribosome.
35. EEF1A1 up-regulates Phe-tRNA(Phe) (small molecule) by relocalization.
  Evidence (PMID 23699257; Homo sapiens): During protein synthesis, eEF1A binds to and delivers aminoacylated tRNAs (aa-tRNAs) to the elongating ribosome (Fig. 1). GTP bound to eEF1A is hydrolyzed upon codon-anticodon match between an aa-tRNA in the A site of the ribosome and mRNA bound to the ribosome.
36. EEF1A1 up-regulates Gln-tRNA(Gln) (small molecule) by relocalization.
  Evidence (PMID 23699257; Homo sapiens): During protein synthesis, eEF1A binds to and delivers aminoacylated tRNAs (aa-tRNAs) to the elongating ribosome (Fig. 1). GTP bound to eEF1A is hydrolyzed upon codon-anticodon match between an aa-tRNA in the A site of the ribosome and mRNA bound to the ribosome.
37. EEF1A1 up-regulates His-tRNA(His) (small molecule) by relocalization.
  Evidence (PMID 23699257; Homo sapiens): During protein synthesis, eEF1A binds to and delivers aminoacylated tRNAs (aa-tRNAs) to the elongating ribosome (Fig. 1). GTP bound to eEF1A is hydrolyzed upon codon-anticodon match between an aa-tRNA in the A site of the ribosome and mRNA bound to the ribosome.
38. EEF1A1 up-regulates Thr-tRNA(Thr) (small molecule) by relocalization.
  Evidence (PMID 23699257; Homo sapiens): During protein synthesis, eEF1A binds to and delivers aminoacylated tRNAs (aa-tRNAs) to the elongating ribosome (Fig. 1). GTP bound to eEF1A is hydrolyzed upon codon-anticodon match between an aa-tRNA in the A site of the ribosome and mRNA bound to the ribosome.
39. EEF1A1 up-regulates Lys-tRNA(Lys) (small molecule) by relocalization.
  Evidence (PMID 23699257; Homo sapiens): During protein synthesis, eEF1A binds to and delivers aminoacylated tRNAs (aa-tRNAs) to the elongating ribosome (Fig. 1). GTP bound to eEF1A is hydrolyzed upon codon-anticodon match between an aa-tRNA in the A site of the ribosome and mRNA bound to the ribosome.
40. EEF1A1 up-regulates Asp-tRNA(Asp) (small molecule) by relocalization.
  Evidence (PMID 23699257; Homo sapiens): During protein synthesis, eEF1A binds to and delivers aminoacylated tRNAs (aa-tRNAs) to the elongating ribosome (Fig. 1). GTP bound to eEF1A is hydrolyzed upon codon-anticodon match between an aa-tRNA in the A site of the ribosome and mRNA bound to the ribosome.
41. EEF1A1 up-regulates Cys-tRNA(Cys) (small molecule) by relocalization.
  Evidence (PMID 23699257; Homo sapiens): During protein synthesis, eEF1A binds to and delivers aminoacylated tRNAs (aa-tRNAs) to the elongating ribosome (Fig. 1). GTP bound to eEF1A is hydrolyzed upon codon-anticodon match between an aa-tRNA in the A site of the ribosome and mRNA bound to the ribosome.
42. EEF1A1 up-regulates Ser-tRNA(Ser) (small molecule) by relocalization.
  Evidence (PMID 23699257; Homo sapiens): During protein synthesis, eEF1A binds to and delivers aminoacylated tRNAs (aa-tRNAs) to the elongating ribosome (Fig. 1). GTP bound to eEF1A is hydrolyzed upon codon-anticodon match between an aa-tRNA in the A site of the ribosome and mRNA bound to the ribosome.
43. EEF1A1 up-regulates Ile-tRNA(Ile) (small molecule) by relocalization.
  Evidence (PMID 23699257; Homo sapiens): During protein synthesis, eEF1A binds to and delivers aminoacylated tRNAs (aa-tRNAs) to the elongating ribosome (Fig. 1). GTP bound to eEF1A is hydrolyzed upon codon-anticodon match between an aa-tRNA in the A site of the ribosome and mRNA bound to the ribosome.
44. EEF1A1 up-regulates Arg-tRNA(Arg) (small molecule) by relocalization.
  Evidence (PMID 23699257; Homo sapiens): During protein synthesis, eEF1A binds to and delivers aminoacylated tRNAs (aa-tRNAs) to the elongating ribosome (Fig. 1). GTP bound to eEF1A is hydrolyzed upon codon-anticodon match between an aa-tRNA in the A site of the ribosome and mRNA bound to the ribosome.
45. EEF1A1 up-regulates Asn-tRNA(Asn) (small molecule) by relocalization.
  Evidence (PMID 23699257; Homo sapiens): During protein synthesis, eEF1A binds to and delivers aminoacylated tRNAs (aa-tRNAs) to the elongating ribosome (Fig. 1). GTP bound to eEF1A is hydrolyzed upon codon-anticodon match between an aa-tRNA in the A site of the ribosome and mRNA bound to the ribosome.
46. EEF1A1 up-regulates Ala-tRNA(Ala) (small molecule) by relocalization.
  Evidence (PMID 23699257; Homo sapiens): During protein synthesis, eEF1A binds to and delivers aminoacylated tRNAs (aa-tRNAs) to the elongating ribosome (Fig. 1). GTP bound to eEF1A is hydrolyzed upon codon-anticodon match between an aa-tRNA in the A site of the ribosome and mRNA bound to the ribosome.
47. EEF1A1 up-regulates Val-tRNA(Val) (small molecule) by relocalization.
  Evidence (PMID 23699257; Homo sapiens): During protein synthesis, eEF1A binds to and delivers aminoacylated tRNAs (aa-tRNAs) to the elongating ribosome (Fig. 1). GTP bound to eEF1A is hydrolyzed upon codon-anticodon match between an aa-tRNA in the A site of the ribosome and mRNA bound to the ribosome.
48. EEF1A1 up-regulates Glu-tRNA(Glu) (small molecule) by relocalization.
  Evidence (PMID 23699257; Homo sapiens): During protein synthesis, eEF1A binds to and delivers aminoacylated tRNAs (aa-tRNAs) to the elongating ribosome (Fig. 1). GTP bound to eEF1A is hydrolyzed upon codon-anticodon match between an aa-tRNA in the A site of the ribosome and mRNA bound to the ribosome.
49. EEF1A1 up-regulates Met-tRNA(Met) (chemical) by relocalization.
  Evidence (PMID 23699257; Homo sapiens): During protein synthesis, eEF1A binds to and delivers aminoacylated tRNAs (aa-tRNAs) to the elongating ribosome (Fig. 1). GTP bound to eEF1A is hydrolyzed upon codon-anticodon match between an aa-tRNA in the A site of the ribosome and mRNA bound to the ribosome.
50. EEF1A1 up-regulates Gly-tRNA(Gly) (small molecule) by relocalization.
  Evidence (PMID 23699257; Homo sapiens): During protein synthesis, eEF1A binds to and delivers aminoacylated tRNAs (aa-tRNAs) to the elongating ribosome (Fig. 1). GTP bound to eEF1A is hydrolyzed upon codon-anticodon match between an aa-tRNA in the A site of the ribosome and mRNA bound to the ribosome.
51. 80S_cytosolic_ribosome (complex: messenger RNA, 40S cytosolic small ribosomal subunit, 60S cytosolic large ribosomal subunit) up-regulates the quantity of peptide (small molecule) by chemical modification.
  Evidence (PMID 20025795; Homo sapiens): In the initial binding state, referred to as A/T state, this aa-tRNA is in a ternary complex with the GTPase EF-Tu (eEF1A in eukaryotes) and GTP. When a Watson–Crick codon–anticodon match is recognized by the ribosome, a signal is transmitted to EF-Tu that triggers GTP hydrolysis and thereby causes the dissociation of EF-Tu from the ribosome. The subsequent accommodation of the 3′ acceptor arm of the tRNA in the PTC of the large subunit leads to a rapid peptide bond transfer
52. EEF1A:GTP:aa-tRNA (complex: GTP, alpha-aminoacyl-tRNA, EEF1A1) up-regulates the activity of 80S_cytosolic_ribosome (complex) by binding.
  Evidence (PMID 20025795; Homo sapiens): The work cycle during which a new amino acid is added to the growing polypeptide chain, referred to as elongation cycle, is a repetitive multistep process encompassing aminoacyl-tRNA (aa-tRNA) selection, peptide bond formation, and mRNA–tRNA translocation (Fig. 1). In the initial binding state, referred to as A/T state, this aa-tRNA is in a ternary complex with the GTPase EF-Tu (eEF1A in eukaryotes) and GTP. When a Watson–Crick codon–anticodon match is recognized by the ribosome, a signal is transmitted to EF-Tu that triggers GTP hydrolysis and thereby causes the dissociation of EF-Tu from the ribosome. The subsequent accommodation of the 3′ acceptor arm of the tRNA in the PTC of the large subunit leads to a rapid peptide bond transfer
53. peptide (small molecule) up-regulates the activity of Translation release factor ERF1-ERF3 (complex) by binding.
  Evidence (PMID 29735640; Homo sapiens): Termination of mRNA translation occurs when a stop codon enters the A site of the ribosome, and in eukaryotes is mediated by release factors eRF1 and eRF3, which form a ternary eRF1/eRF3–guanosine triphosphate (GTP) complex. eRF1 recognizes the stop codon, and after hydrolysis of GTP by eRF3, mediates release of the nascent peptide.
54. Translation release factor ERF1-ERF3 (complex: GTP, GSPT1, ETF1) down-regulates the activity of 80S_cytosolic_ribosome (complex) by binding.
  Evidence (PMID 28368393; Homo sapiens): The essential ATP-binding cassette protein ABCE1 splits 80S ribosomes into 60S and 40S subunits after canonical termination or quality-control-based mRNA surveillance processes. Compared to the pre-splitting state, we observe repositioning of ABCE1's iron-sulfur cluster domain, which rotates 150° into a binding pocket on the 40S subunit. This repositioning explains a newly observed anti-association activity of ABCE1. Notably, the movement implies a collision with A-site factors, thus explaining the splitting mechanism.
55. Translation release factor ERF1-ERF3 (complex) up-regulates the quantity of protein polypeptide chain (small molecule) by chemical modification.
  Evidence (PMID 29735640; Homo sapiens): Termination of mRNA translation occurs when a stop codon enters the A site of the ribosome, and in eukaryotes is mediated by release factors eRF1 and eRF3, which form a ternary eRF1/eRF3–guanosine triphosphate (GTP) complex. eRF1 recognizes the stop codon, and after hydrolysis of GTP by eRF3, mediates release of the nascent peptide.

Genes: AARS1, ABCE1, AIMP1, AIMP2, CARS1, DARS1, EEF1A1, EEF1B2, EEF1D, EEF1E1, EEF1G, EEF2, EIF3A, EIF3B, EIF3C, EIF3D, EIF3E, EIF3F, EIF3G, EIF3H, EIF3I, EIF3J, EIF3K, EIF3L, EIF3M, EPRS1, ETF1, FARSA, FARSB, FAU, GARS1, GSPT1, HARS1, IARS1, KARS1, LARS1, MARS1, NARS1, QARS1, RARS1, RPL10, RPL10A, RPL10L, RPL11, RPL12, RPL13, RPL13A, RPL14, RPL15, RPL17, RPL18, RPL18A, RPL19, RPL21, RPL22, RPL22L1, RPL23, RPL23A, RPL24, RPL26, RPL26L1, RPL27, RPL27A, RPL28, RPL29, RPL3, RPL30, RPL31, RPL32, RPL34, RPL35, RPL35A, RPL36, RPL36A, RPL36AL, RPL37, RPL37A, RPL38, RPL39, RPL39L, RPL3L, RPL4, RPL41, RPL5, RPL6, RPL7, RPL7A, RPL8, RPL9, RPLP0, RPLP1, RPLP2, RPS10, RPS11, RPS12, RPS13, RPS14, RPS15, RPS15A, RPS16, RPS17, RPS18, RPS19, RPS2, RPS20, RPS21, RPS23, RPS24, RPS25, RPS26, RPS27, RPS27A, RPS27L, RPS28, RPS29, RPS3, RPS3A, RPS4X, RPS4Y1, RPS4Y2, RPS5, RPS6, RPS7, RPS8, RPS9, RPSA, SARS1, TARS1, UBA52, VARS1, WARS1, YARS1